Pathway: L-histidine degradation into L-glutamate
Organism: Bartonella tribocorum (strain DSM 28219 / CCUG 45778 / CIP 105476 / IBS 506)

Class: Amino-acid degradation

Sub-pathway: N-formimidoyl-L-glutamate from L-histidine
Step 1 of 3: Histidine ammonia-lyase, gene hutH (BT_1465), UniProt A9IVW5, EC 4.3.1.3
  L-histidine = trans-urocanate + NH4(+) [RHEA:21232]
  Location: Cytoplasm
  Evidence for the pathway: by sequence model
